Type: peptide

Targets:
1. C5a1 receptor [C5AR1] (agonist; human; PMID 34927012)
2. C5a2 receptor [C5AR2] (agonist; human; PMID 12217959)

Ligand: Eu-DTPA-[Ser27, Nle70]hC5a